DDX49 (DEAD (Asp-Glu-Ala-Asp) box polypeptide 49)
Signalling relations curated in SPIKE. Organism: Homo sapiens.

Interacts with: HAP1 (IP) [PMID 16169070, 16713569]